Organism: Homo sapiens
Category: Metabolite Pathway / Metabolic

Summary
Voriconazole is an triazole antifungal medication used to treat serious, invasive fungal infections. It has increased affinity to 14-alpha sterol demethylase which means it is useful against Fluconazole-resistant organisms. Voriconazole is taken either orally or injected intravenously. The bioavailability of voriconazole is 96%. When taken orally it is transported from the intestine into the intestinal epithelial cell possibly via solute carrier family 15 member 1, one of 3 drug transporters into epithelial cells. It is then transported into blood vessels via ATP-binding cassette sub-family C member 3. It is then transported through the blood to the liver where it is transported in by a liver drug transporter like solute carrier family 22 member 1. On the endoplasmic reticulum membrane Voriconazole is metabolized into Voriconazole N-Oxide by Cytochrome P450 2C9, Cytochrome P450 2C19, Cytochrome P450 3A4, Cytochrome P450 3A5, or Cytochrome P450 3A7, which makes up 72% of metabolites found. Voriconazole N-Oxide is metabolized into a voriconazole related compound (UK-51,060) by an unknown enzyme. That is predicted by biotransformer to be metabolized by Carbonyl reductase [NADPH] 1 into a similar voriconazole related compound (UK-215,364). That is predicted by biotransformer to be metabolized by UDP-glucuronosyltransferase 1-3 into Voriconazole O-glucuronide derivative (1). Voriconazole also metabolizes into 4-Hydroxyvoriconazole via the enzymes Cytochrome P450 3A4, Cytochrome P450 3A5, or Cytochrome P450 3A7. 4-Hydroxyvoriconazole is predicted by biotransformer to be metabolized by UDP-glucuronosyltransferase 1-3 into 4-Hydroxyvoriconazole 4-O-glucuronide. Voriconazole and all the metabolites are transported out of the liver and into blood vessels by a transport protein such as multidrug resistance-associated protein 4. They all then travel to the kidney where they are excreted in the urine. Less than 2% of the dose is excreted as unchanged voriconazole. 72% is excreted as the metabolite voriconazole N-oxide.

Proteins
Solute carrier family 22 member 1 (SLC22A1, O15245); Multidrug resistance-associated protein 4 (ABCC4, O15439); Solute carrier family 15 member 1 (SLC15A1, P46059); Cytochrome P450 3A4 (CYP3A4, P08684); Cytochrome P450 2C19 (CYP2C19, P33261); Carbonyl reductase [NADPH] 1 (CBR1, P16152); UDP-glucuronosyltransferase 1-3 (UGT1A3, P35503); UDP-glucuronosyltransferase

Genes in the diagram
ABCC3

Compounds and other labels in the diagram
Hydrogen Ion; NADP; NADPH; Oxygen; UDP-D-galacturonate; Uridine diphosphate glucuronic acid; Voriconazole; Water

References
PMID 17433262, PMID 12756205, PMID 29126136, PMID 11181494, PMID 3460094, PMID 3267210, PMID 11950794, PMID 9732415, PMID 10022751, PMID 18674515, PMID 1339448, PMID 11434514, PMID 17344335, PMID 3141401, PMID 2182121, PMID 11388889

Pathway: Voriconazole Metabolism (SMP0125454, PW127009)